glucosinolate biosynthesis from tryptophan

Organism: Arabidopsis thaliana
Source: AraCyc 15.0

Identifier: PWY-601
Synonyms: indolylmethyl glucosinolate biosynthesis
Pathway class: Glucosinolate Biosynthesis
Evidence: experimental
References: PMID 12049923, 12464638, 10681464, 10922360, 12970475, 19483696, 20303821

Summary:
Glucosinolates are secondary metabolites in the order of Capparales that includes families such as Brassicaceae. Glucosinolates are stored in the vacuole and come into contact with the enzyme myrosinase upon breakage of the cell. Myrosinase de-glucosylates the glucosinolates which causes them to re-arrange into nitriles, isothiocyanates and thiocyanates. The precise product that is formed depends on the glucosinolate and whether an epithiospecifier protein is present. The breakdown products give the typical sharp taste and odor to many of the members of brassicaceae that are used as spices such as raddish and mustard. Arabidopsis has been shown to accumulate at least 23 different glucosinolates; they accumulate in both seeds and leaves. Glucosinolates are grouped into aliphatic, aromatic, and indolic glucosinolates, depending on whether they are derived from methionine, phenylalanine and tyrosine, or tryptophan. For an excellent review, see [PMID 12049923]. Indolylmethyl glucosinolates are found mainly in leaves.

The conversion of aldoxime to thiohydroximate in glucosinolate biosynthesis involves the incorporation of reduced sulfur. Cysteine was previously suggested to be the sulfur-donor. Recent evidence indicates, however, glutathione is more likely to be the sulfur-donating molecule [PMID 19483696].

Steps:
1. L-tryptophan + oxygen + NADPH => N-hydroxy-L-tryptophan + NADP+ + H2O (RXN-12061)
   enzyme: L-tryptophan N-monooxygenase, encoded by CYP79B2 (AT4G39950.1); located in chloroplast; evidence: experimental, PMID 10922360
   enzyme: AT1G58265.1, encoded by AT1G58265.1; evidence: computational
   enzyme: L-tryptophan N-monooxygenase, encoded by AT4G39950.2, AT2G22330.2; evidence: computational
   enzyme: L-tryptophan N-monooxygenase, encoded by CYP79B3 (AT2G22330.1); evidence: experimental, PMID 12464638
2. N-hydroxy-L-tryptophan + oxygen + NADPH + H+ => N,N-dihydroxy-L-tryptophan + NADP+ + H2O (RXN-12062)
   enzyme: N-hydroxy-L-tryptophan monooxygenase, encoded by CYP79B2 (AT4G39950.1); located in chloroplast; evidence: experimental, PMID 10922360
   enzyme: AT1G58265.1, encoded by AT1G58265.1; evidence: computational
   enzyme: N-hydroxy-L-tryptophan N-monooxygenase, encoded by AT2G22330.2, AT4G39950.2; evidence: computational
   enzyme: N-hydroxy-L-tryptophan monooxygenase, encoded by CYP79B3 (AT2G22330.1); evidence: experimental, PMID 12464638
3. H+ + N,N-dihydroxy-L-tryptophan => (E)-indol-3-ylacetaldoxime + CO2 + H2O (RXN-12063; spontaneous)
   enzyme: N,N-dihydroxy-L-tryptophan decarboxylase, encoded by CYP79B3 (AT2G22330.1); evidence: experimental, PMID 12464638
   enzyme: N,N-dihydroxy-L-tryptophan carboxy-lyase, encoded by AT2G22330.2, AT1G58265.1, AT4G39950.2; evidence: computational
   enzyme: N,N-dihydroxy-L-tryptophan decarboxylase, encoded by CYP79B2 (AT4G39950.1); located in chloroplast; evidence: experimental, PMID 10922360
4. (E)-indol-3-ylacetaldoxime + a reduced [NADPH-hemoprotein reductase] + oxygen => 1-aci-nitro-2-(1H-indol-3-yl)ethane + an oxidized [NADPH-hemoprotein reductase] + H2O (RXN-11413)
   enzyme: CYP83B1 monooxygenase, encoded by AT4G31500.1; Km (E)-indol-3-ylacetaldoxime 3.1 µM; evidence: experimental, PMID 12970475
5. 1-aci-nitro-2-(1H-indol-3-yl)ethane + glutathione => (E)-1-(glutathione-S-yl)-2-(1H-indol-3-yl)-acetohydroximate + H2O (RXN-11421; spontaneous)
6. (E)-1-(glutathione-S-yl)-2-(1H-indol-3-yl)-acetohydroximate + H2O => (E)-1-(glycylcystein-S-yl)-2-(1H-indol-3-yl)-acetohydroximate + L-glutamate (EC 3.4.19; RXN-11429)
   no enzyme is linked to this step in the database
7. (E)-1-(glycylcystein-S-yl)-2-(1H-indol-3-yl)-acetohydroximate + H2O => H+ + (E)-2-(1H-indol-3-yl)-1-thioacetohydroximate + L-seryl-glycine (EC 4.4.1; RXN-11437)
   enzyme: alkylthiohydroximate C-S lyase, encoded by AT2G20610.1; evidence: experimental, PMID 14871316
   enzyme: (E)-1-(glycylcystein-S-yl)-2-(1H-indol-3-yl)-acetohydroximate C-S lyase, encoded by AT4G28420.2, AT4G28410.1, AT2G24850.1; evidence: computational
8. UDP-α-D-glucose + (E)-2-(1H-indol-3-yl)-1-thioacetohydroximate => indolylmethyl-desulfoglucosinolate + UDP (EC 2.4.1.195; RXN-1442)
   enzyme: UDP-glucose:thiohydroximate S-glucosyltransferase, encoded by AT1G24100.1; evidence: experimental, PMID 15584955
   enzyme: N-hydroxythioamide S-β-glucosyltransferase, encoded by UGT74F1 (AT2G43840.2); evidence: computational
9. indolylmethyl-desulfoglucosinolate + 3'-phosphoadenylyl-sulfate => adenosine 3',5'-bisphosphate + H+ + glucobrassicin (EC 2.8.2.24; RXN-1443)
   enzyme: indole-3-methyl-desulfoglucosinolate sulfotransferase, encoded by AtSOT16 (AT1G74100.1); evidence: experimental, PMID 15358770. Note: Among the tested substrates, indole-3-methyl-desulfoglucosinolate is the best substrate of AtST5a.
   enzyme: desulfoglucosinolate sulfotransferase, encoded by AtSOT17 (AT1G18590.1); evidence: computational
   enzyme: indolylmethyldesulfoglucosinolate sulfotransferase, encoded by AtSOT18 (AT1G74090.1); evidence: experimental, PMID 19077143
10. glucobrassicin + oxygen + NADPH + H+ => 4-hydroxyglucobrassicin + NADP+ + H2O (EC 1.14.13; RXN-2162)
   enzyme: monooxygenase, encoded by AT5G36220.1, AT5G67310.1; evidence: computational
   enzyme: CYP81F3 monooxygenase, encoded by AT4G37400.1; evidence: experimental, PMID 21317374
   enzyme: AT2G23220, encoded by AT2G23220.1; evidence: computational
   enzyme: AT4G37320, encoded by AT4G37320.1; evidence: computational
   enzyme: AT2G23190, encoded by AT2G23190.1; evidence: computational
   enzyme: CYP81F1 monooxygenase, encoded by AT4G37430.1; evidence: experimental, PMID 21317374
   enzyme: AT1G66540, encoded by AT1G66540.1; evidence: computational
   enzyme: CYP81F2 monooxygenase, encoded by AT5G57220.1; evidence: experimental, PMID 19293369. Note: Mutant metabolite profiling data, as well as in vitro enzyme assay data, indicated enzyme activity with indolylmethylglucosinolate. Only 4-hydroxy-3-indolylmethylglucosinolate was detected as a product in the enzyme assay. The accumulation of 4-hydroxy-3-indolylmethylglucosinolate was significantly less in the CYP81F2 knockout mutant. Neither 1-hydroxy-3-indolylmethylglucosinolate nor its further methylated product 1-methoxy-3-indolylmethylglucosinolate was affected in the mutant, suggesting another enzyme is responsible for the analogy reaction converting indolylmethylglucosinolate to 1-hydroxy-3-indolylmethylglucosinolate.
11. S-adenosyl-L-methionine + 4-hydroxyglucobrassicin => 4-methyoxyglucobrassicin + S-adenosyl-L-homocysteine + H+ (EC 2.1.1; RXN-2163)
   enzyme: indole glucosinolate methyltransferase, encoded by AT1G21100.1, AT1G21120.1; evidence: experimental, PMID 21317374
   enzyme: O-methyltransferase, encoded by AT1G76790.1, AT1G21130.1, AT1G77530.1, AT5G37170.1, AT1G21110.1, AT5G53810.1; evidence: computational
   enzyme: AT1G21120.2, encoded by AT1G21120.2; evidence: computational
12. glucobrassicin + oxygen + NADPH + H+ => 1-hydroxy-glucobrassicin + NADP+ + H2O (EC 1.14.13; RXN-18166)
   no enzyme is linked to this step in the database
   follows step 9
13. S-adenosyl-L-methionine + 1-hydroxy-glucobrassicin => neoglucobrassicin + S-adenosyl-L-homocysteine + H+ (EC 2.1.1; RXN-2161)
   enzyme: CYP81F4 monooxygenase, encoded by AT4G37410.1; evidence: experimental, PMID 21317374. Note: In Arabidopsis, there are four members in the CYP81F subfamily. Heterologous expression and enzyme assay indicated that all four catalyzed the conversion of I3M to 1OH-I3M. However, Genetics data indicated that CYP81F4 is mainly responsible for the generation of 1MO-I3M, the downstream methylated product of 1OH-I3M, in vivo. 1MO-I3M was virtually absent in CYP81F4 knockout mutants [PMID 21317374].

Genes (32): CYP79B2, AT1G58265, CYP79B3, CYP83B1, SUR1, AT4G28420, AT4G28410, TAT3, UGT74B1, UGT74F1, SOT16, SOT17, SOT18, CYP81D1, CYP81F3, CYP81D6, CYP81D5, CYP81D7, CYP91A2, AT1G66540, CYP81G1, CYP81F2, IGMT1, IGMT5, IGMT2, IGMT4, AT1G77530, AT5G37170, IGMT3, AT5G53810, CYP81F4, GGT4
